# RPS6KA4
Type: protein
Organism: Homo sapiens
Identifier: O75676
Protein name: Ribosomal protein S6 kinase alpha-4

Curated causal relations that act on it:
1. CD3G (T-cell surface glycoprotein CD3 gamma chain) up-regulates RPS6KA4 (indirect).
  Evidence (PMID 17668895; Homo sapiens, T-lymphocyte): Tcr stimulation also activates the mitogen- and stress-activated kinases (msk) downstream of erk1/2.
2. CSNK2A1 (Casein kinase II subunit alpha) up-regulates the activity of RPS6KA4 by phosphorylation at Ser324 (PFRPQIRsELDVGNF).
  Evidence (PMID 19933278; Homo sapiens, HEK-293T cell): Here we report that the CK2 protein kinase, which contributes to NF-kappaB activation following UV radiation in a p38-dependent manner, physically interacts with MSK2 but not MSK1 and that CK2 inhibition specifically impairs UV-induced MSK2 kinase activation. A putative site of CK2 phosphorylation was mapped to MSK2 residue Ser(324) and when substituted to alanine (S324A) also compromised MSK2 activity.Serine 324 is required for UV-induced MSK2 activation and for autophosphorylation at MSK2-Ser196.
3. MAPK14 (Mitogen-activated protein kinase 14) up-regulates RPS6KA4 by phosphorylation at Ser196 (EEKERTFsFCGTIEY), Thr568 (SPGVPMQtPCFTLQY), Ser343 (TRLEPVYsPPGSPPP), Ser360 (PRIFQGYsFVAPSIL), Ser347 (PVYSPPGsPPPGDPR).
  Evidence (PMID 10806207; Homo sapiens, HeLa cell): Rskb, a 90-kda ribosomal s6 protein kinase family (rsk) member with two complete catalytic domains connected by a linker, is activated through p38- and erk-mitogen-activated protein kinases. unlike other rsks, the activation loop phosphorylation sites of both catalytic domains of rskb, ser(196) and thr(568), were required for activity. Rskb activation depended on phosphorylation of linker ser(343) and ser(360) and associated with phosphorylation of nonconserved ser(347), but ser(347)-deficient rskb retained partial activity.
  Evidence (PMID 9792677; Homo sapiens): Rsk-b is a p38alphamapk substrate, and activated by p38alphamapk and, more weakly, by erk1
4. MAPK3 (Mitogen-activated protein kinase 3) up-regulates RPS6KA4 by phosphorylation.
  Evidence (PMID 9792677; Homo sapiens): Rsk-b is a p38alphamapk substrate, and activated by p38alphamapk and, more weakly, by erk1
5. RPS6KA4 (Ribosomal protein S6 kinase alpha-4) up-regulates the activity of RPS6KA4 by phosphorylation at Ser196 (EEKERTFsFCGTIEY).
  Evidence (PMID 19933278; Homo sapiens, HEK-293T cell): Here we report that the CK2 protein kinase, which contributes to NF-kappaB activation following UV radiation in a p38-dependent manner, physically interacts with MSK2 but not MSK1 and that CK2 inhibition specifically impairs UV-induced MSK2 kinase activation. A putative site of CK2 phosphorylation was mapped to MSK2 residue Ser(324) and when substituted to alanine (S324A) also compromised MSK2 activity.Serine 324 is required for UV-induced MSK2 activation and for autophosphorylation at MSK2-Ser196.
6. RPS6KA4 (Ribosomal protein S6 kinase alpha-4) up-regulates RPS6KA4 by phosphorylation at Ser196 (EEKERTFsFCGTIEY).
  Evidence (PMID 17429437; Homo sapiens, skin): Ser-343 and ser-196 are autophosphorylated by the c-terminal kinase domain, and their phosphorylation is essential for the catalytic activity of the n-terminal kinase domain.